AMH (Homo sapiens): relations recorded in Comparative Toxicogenomics Database
Gene-to-gene relations here were derived automatically, often by joining two papers through a shared chemical. They need not mean that one gene acts on the other.

AMH controls expression of KLK3 [PMID 16740653].
AMH has its expression controlled by TP53 [PMID 19363521].
AMH has its state changed by CYP2C9 [PMID 23545481, 29206197]; FLG [PMID 24380925, 29206197].
AMH is affected by (-)-epigallocatechin 3-gallate [PMID 22079256]; 17beta-estradiol [PMID 21826169, 29055809]; 2-methylcholine [PMID 21179406]; 5-aza-2'-deoxycytidine [PMID 19363521]; CD437 [PMID 12958071]; Delta(9)-tetrahydrocannabinol [PMID 29691375]; N-methyl-4-phenylpyridinium [PMID 24810058]; aristolochic acid A [PMID 33212167]; benzo[a]pyrene [PMID 27901495]; bisphenol A [PMID 21632026, 21826169, 24051130, 30557795, 30816183, 32528016 and 4 more]; butanal [PMID 26079696]; cadmium dichloride [PMID 27375191]; carbamazepine [PMID 37505509]; carmustine [PMID 15980968]; cisplatin [PMID 27392435]; gold molecular entity [PMID 34973136]; iron dichloride [PMID 35984750]; ketoconazole [PMID 16684832]; lamotrigine [PMID 37505509]; mono(2-ethylhexyl) phthalate [PMID 19165384]; mono(5-carboxy-2-ethylpentyl) phthalate [PMID 29206197]; monoethyl phthalate [PMID 29206197]; paracetamol [PMID 22230336]; potassium chromate [PMID 22079256]; prothioconazole [PMID 35048155].
AMH is affected by pyrimidifen [PMID 33512557]; rotenone [PMID 29955902, 33512557]; sodium arsenite [PMID 34032870]; sulforaphane [PMID 31838189]; valproic acid [PMID 29154799, 37505509].